PPP3CB (protein phosphatase 3, catalytic subunit, beta isozyme)
Signalling relations curated in SPIKE. Organism: Homo sapiens.

- Member of: PPP3 (Calcineurin) (complex)
- Upstream: MIR499A inhibits (-) PPP3CB by mrna stability [Wang 2011, PMID 21186368]
- Downstream: PPP3CB activates (+) NFATC2 by dephosphorylation [Kondo 2003, PMID 12594826]
- Downstream: PPP3CB activates (+) NFATC3 by dephosphorylation [Kondo 2003, PMID 12594826]
- Interacts with: CABIN1 [PMID 9655484]; GRB2 [PMID 17474147]